Cohesin complex
Type: complex
Organism: Homo sapiens
Identifier: SIGNOR-C304
Members: RAD21, SMC1A, STAG1, SMC3, STAG

Targets:
- Cohesin complex (complex) up-regulates Chromosome_segregation (phenotype) (indirect). PMID 30544080